Automatic matches of the figure's words to Homo sapiens gene names (unchecked): CRNDE, MIR4262, CTNNB1, CDK6, CDK4, CCNE1, CCNB1

Caption: a. CRNDE contributes to NSCLC by activating PI3K/Akt pathway. CRNDE function as a ceRNA targeting miR-641 to modulate CDK6. b. CRNDE enhances the progression of cervical cancer through negative modulating miR-183/CCNB1 axis, regulating expression of PUMA and targeting miR-4262/ZEB1 axis to affects Wnt/β-catenin pathway. Created with BioRender.com.
Paper: CRNDE: A Pivotal Oncogenic Long Non-Coding RNA in Cancers. Yi Zhen Hor, et al. Yale J Biol Med. 2023 Dec;96(4):511-526. PMC10751873, F4
Pathway figure: CRNDE: A Pivotal Oncogenic Long Non-Coding RNA in Cancers
